2-(geranylfernesyl)phenazine (cpd32935) in ModelSEED biochemistry

formula C37H48N2O, charge 0, mass 536.799; SMILES CC(C)=CCC/C(C)=C/CC/C(C)=C/CC/C(C)=C/CC/C(C)=C/COc1ccc2nc3ccccc3nc2c1; InChIKey AOZDZCJPOWENSD-QVNVCYKHSA-N

MetaCyc CPD-19846

Formed in:
- Methanophenazine + Acceptor <=> Donor-H2 + 2-(geranylfernesyl)phenazine (rxn44940)
- pendp + 2-hydroxy-5,10-diazaanthracene => PPi + 2-(geranylfernesyl)phenazine (rxn46081)